Tricarboxylic acid cycle in Leishmania major

Class: Carbohydrate metabolism

Sub-pathway: (S)-malate from fumarate
Step 1 of 1: Fumarate hydratase 1, mitochondrial, gene FH1, UniProt Q4QAU9, EC 4.2.1.2
  (S)-malate <=> fumarate + H2O [RHEA:12460] PMID:22569531, PMID:30645090
  Cofactors: [4Fe-4S] cluster
  Regulation: Specifically and competitively inhibited by 2-thiomalate, which coordinates with the catalytic [4Fe-4S] cluster.
  Location: Mitochondrion
  Function: Catalyzes the reversible hydration of fumarate to (S)-malate (PubMed:22569531, PubMed:30645090). Catalyzes the hydration of fumarate to L-malate in the tricarboxylic acid (TCA) cycle to facilitate a transition step in the production of energy in the form of NADH (Probable).
  Evidence for the pathway: by similarity

Sub-pathway: isocitrate from oxaloacetate
Step 1 of 2: Probable citrate synthase, mitochondrial, gene LmjF18.0680, UniProt Q4QDX3, EC 2.3.3.16
  oxaloacetate + acetyl-CoA + H2O = citrate + CoA + H(+) [RHEA:16845]
  Location: Mitochondrion matrix
